Mesp2 (MGI:MGI:1096325)
GO-CAM causal activity model. Organism: Mus musculus.

Annotated activities:
- Mesp2 has DNA-binding transcription factor activity; input Lfng [PMID 15902259]
- Mesp2 acts causally upstream of or within signal transduction involved in regulation of gene expression [PMID 18462699]
- Mesp2 acts causally upstream of or within mesodermal cell migration (occurs in embryo mesoderm; results in movement of mesodermal cell) [PMID 10887078]
- Mesp2 acts causally upstream of or within positive regulation of transcription by RNA polymerase II (input Lfng) [PMID 15902259]
- Mesp2 acts causally upstream of or within somitogenesis [PMID 15902259]
- Mesp2 acts causally upstream of or within Notch signaling pathway (occurs in tail somite) [PMID 15902259]
- Mesp2 acts causally upstream of or within positive regulation of transcription by RNA polymerase II (input Ripply1) [PMID 20346937]
- Mesp2 acts causally upstream of or within positive regulation of transcription by RNA polymerase II (input Ripply2) [PMID 20346937]
- Mesp2 acts causally upstream of or within Notch signaling pathway [PMID 20346937]
- Mesp2 acts causally upstream of or within somite rostral/caudal axis specification [PMID 20346937]
Other statements:
- Mesp2 (located in nucleus (part of mesodermal cell; part of trunk unsegmented mesenchyme)) [PMID 15902259]